iECIAI39_1322: Transport, Outer Membrane
Organism: Escherichia coli IAI39
46 reactions and 23 genes.

1. 1,4-alpha-D-glucan transport via diffusion (extracellular to periplasm) irreversible, EC 2.4.1.161
   1,4-alpha-D-glucan [extracellular space] => 1,4-alpha-D-glucan [periplasm]
   Genes: lamB [ECIAI39_4457]
   MetaNetX MNXR94694

2. Adenosine transport via diffusion (extracellular to periplasm)
   Adenosine [extracellular space] <=> Adenosine [periplasm]
   Genes: tsx [ECIAI39_0268]
   MetaNetX MNXR95460

3. N-acetylneuraminate transport via diffusion (extracellular to periplasm)
   N-Acetylneuraminate [extracellular space] <=> N-Acetylneuraminate [periplasm]
   Genes: yjhA [ECIAI39_4782] or ompF [ECIAI39_2218] or ompC [ECIAI39_2352]
   Rhea 28994, 28993; MetaNetX MNXR95292

4. Adenosylcobalimin transport via ton system (extermal)
   Adenosylcobalamin [extracellular space] + H+ [periplasm] => Adenosylcobalamin [periplasm] + H+ [cytosol]
   Genes: btuB [ECIAI39_3023] and (tonB [ECIAI39_1589] and exbD [ECIAI39_3500] and exbB [ECIAI39_3501])
   MetaNetX MNXR95472

5. Aerobactin secretion (to extracellular)
   Aerobactin minus Fe3 [periplasm] + H+ [periplasm] => Aerobactin minus Fe3 [extracellular space] + H+ [cytosol]
   MetaNetX MNXR95929

6. Aerobactin transport via ton system (extracellular)
   Aerobactin [extracellular space] + H+ [periplasm] => Aerobactin [periplasm] + H+ [cytosol]
   MetaNetX MNXR95930

7. Cobinamide transport via ton system (extermal)
   Cobinamide [extracellular space] + H+ [periplasm] => Cobinamide [periplasm] + H+ [cytosol]
   Genes: btuB [ECIAI39_3023] and (tonB [ECIAI39_1589] and exbD [ECIAI39_3500] and exbB [ECIAI39_3501])
   MetaNetX MNXR96468

8. Cob(1)alamin transport via ton system (extermal)
   Cob(I)alamin [extracellular space] + H+ [periplasm] => Cob(I)alamin [periplasm] + H+ [cytosol]
   Genes: btuB [ECIAI39_3023] and (tonB [ECIAI39_1589] and exbD [ECIAI39_3500] and exbB [ECIAI39_3501])
   MetaNetX MNXR96472

9. Chloramphenicol transport via TolC system
   Chloramphenicol [periplasm] + H+ [periplasm] => Chloramphenicol [extracellular space] + H+ [cytosol]
   Genes: acrA [ECIAI39_0208] and acrD [ECIAI39_2607] and tolC [ECIAI39_3532]
   MetaNetX MNXR96809

10. Copper transport out via proton antiport
   Cu+ [cytosol] + H+ [extracellular space] => Cu+ [extracellular space] + H+ [cytosol]
   Genes: cusC [ECIAI39_0547] and cusF [ECIAI39_0548] and cusB [ECIAI39_0549] and cusA [ECIAI39_0550]
   MetaNetX MNXR96953

11. Deoxyadenosine transport via diffusion (extracellular to periplasm)
   Deoxyadenosine [extracellular space] <=> Deoxyadenosine [periplasm]
   Genes: tsx [ECIAI39_0268]
   MetaNetX MNXR97081

12. Deoxycytidine transport via diffusion (extracellular to periplasm)
   Deoxycytidine [extracellular space] <=> Deoxycytidine [periplasm]
   Genes: tsx [ECIAI39_0268]
   MetaNetX MNXR97208

13. Fatty acid (dodecanoate) transport via facilitated irreversible diffusion (extracellular to periplasm)
   Dodecanoate (n-C12:0) [extracellular space] => Dodecanoate (n-C12:0) [periplasm]
   Genes: fadL [ECIAI39_2497]
   MetaNetX MNXR97211

14. Doxorubicin transport via TolC system
   Doxorubicin [periplasm] + H+ [periplasm] => Doxorubicin [extracellular space] + H+ [cytosol]
   Genes: acrA [ECIAI39_0208] and acrD [ECIAI39_2607] and tolC [ECIAI39_3532]
   MetaNetX MNXR97761

15. Deoxyuridine transport via diffusion (extracellular to periplasm)
   Deoxyuridine [extracellular space] <=> Deoxyuridine [periplasm]
   Genes: tsx [ECIAI39_0268]
   MetaNetX MNXR97819

16. Ferric-dicitrate transport via ton system (extracellular)
   Fe(III)dicitrate [extracellular space] + H+ [periplasm] => Fe(III)dicitrate [periplasm] + H+ [cytosol]
   Genes: fecA [ECIAI39_4769] and (tonB [ECIAI39_1589] and exbD [ECIAI39_3500] and exbB [ECIAI39_3501])
   MetaNetX MNXR99509

17. Ferric 2,3-dihydroxybenzoylserine transport via ton system (extracellular)
   Ferric 2,3-dihydroxybenzoylserine [extracellular space] + H+ [periplasm] => Ferric 2,3-dihydroxybenzoylserine [periplasm] + H+ [cytosol]
   Genes: fiu [ECIAI39_0782] and tonB [ECIAI39_1589] and exbD [ECIAI39_3500] and exbB [ECIAI39_3501]
   MetaNetX MNXR99512

18. Fe(III)hydroxamine transport via ton system (extracellular)
   Fe(III)hydroxamate [extracellular space] + H+ [periplasm] => Fe(III)hydroxamate [periplasm] + H+ [cytosol]
   Genes: fhuA [ECIAI39_0154] and (tonB [ECIAI39_1589] and exbD [ECIAI39_3500] and exbB [ECIAI39_3501])
   MetaNetX MNXR99521

19. Ferrichrome transport via ton system (extracellular)
   Ferrichrome [extracellular space] + H+ [periplasm] => Ferrichrome [periplasm] + H+ [cytosol]
   Genes: fhuA [ECIAI39_0154] and (tonB [ECIAI39_1589] and exbD [ECIAI39_3500] and exbB [ECIAI39_3501])
   MetaNetX MNXR99537

20. Fe-enterobactin transport via ton system (extracellular)
   Fe-enterobactin [extracellular space] + H+ [periplasm] => Fe-enterobactin [periplasm] + H+ [cytosol]
   Genes: fepA [ECIAI39_0560] and (tonB [ECIAI39_1589] and exbD [ECIAI39_3500] and exbB [ECIAI39_3501])
   MetaNetX MNXR99549

21. Ferroxamine transport via ton system (extracellular)
   Generic ferrioxamine-Fe-III [extracellular space] + H+ [periplasm] => Generic ferrioxamine-Fe-III [periplasm] + H+ [cytosol]
   Genes: fhuA [ECIAI39_0154] and (tonB [ECIAI39_1589] and exbD [ECIAI39_3500] and exbB [ECIAI39_3501])
   MetaNetX MNXR143102

22. Fusidic acid transport via TolC system
   Fusidic acid [periplasm] + H+ [periplasm] => Fusidic acid [extracellular space] + H+ [cytosol]
   Genes: acrA [ECIAI39_0208] and acrD [ECIAI39_2607] and tolC [ECIAI39_3532]
   MetaNetX MNXR99718

23. Glucose transport via diffusion (extracellular to periplasm)
   D-Glucose [extracellular space] => D-Glucose [periplasm]
   Genes: lamB [ECIAI39_4457]
   MetaNetX MNXR100188

24. Hexadecanoate transport via facilitated irreversible diffusion (extracellular to periplasm)
   Hexadecanoate (n-C16:0) [extracellular space] => Hexadecanoate (n-C16:0) [periplasm]
   Genes: fadL [ECIAI39_2497]
   Rhea 45257, 45256; MetaNetX MNXR99101

25. Hexadecenoate transport via facilitated irreversible diffusion (extracellular to periplasm)
   Hexadecenoate (n-C16:1) [extracellular space] => Hexadecenoate (n-C16:1) [periplasm]
   Genes: fadL [ECIAI39_2497]
   MetaNetX MNXR99102

26. Guanine transport via diffusion (extracellular to periplasm)
   Guanine [extracellular space] <=> Guanine [periplasm]
   Genes: tsx [ECIAI39_0268]
   MetaNetX MNXR100465

27. Inosine transport via diffusion (extracellular to periplasm)
   Inosine [extracellular space] <=> Inosine [periplasm]
   Genes: tsx [ECIAI39_0268]
   MetaNetX MNXR100849

28. Maltohexaose transport via diffusion (extracellular to periplasm) irreversible
   Maltohexaose [extracellular space] => Maltohexaose [periplasm]
   Genes: lamB [ECIAI39_4457]
   MetaNetX MNXR101354

29. MaltopentaoseMaltotriose transport via diffusion (extracellular to periplasm) irreversible
   Maltopentaose [extracellular space] => Maltopentaose [periplasm]
   Genes: lamB [ECIAI39_4457]
   MetaNetX MNXR101356

30. Maltotriose transport via diffusion (extracellular to periplasm) irreversible
   Maltotriose [extracellular space] => Maltotriose [periplasm]
   Genes: lamB [ECIAI39_4457]
   MetaNetX MNXR101359

31. MaltotetraoseMaltotriose transport via diffusion (extracellular to periplasm) irreversible
   Maltotetraose [extracellular space] => Maltotetraose [periplasm]
   Genes: lamB [ECIAI39_4457]
   MetaNetX MNXR101361

32. MaltoseMaltotriose transport via diffusion (extracellular to periplasm) irreversible
   Maltose [extracellular space] => Maltose [periplasm]
   Genes: lamB [ECIAI39_4457]
   Rhea 33173, 33172; MetaNetX MNXR101364

33. Minocycline transport via TolC system
   H+ [periplasm] + Minocycline [periplasm] => H+ [cytosol] + Minocycline [extracellular space]
   Genes: acrA [ECIAI39_0208] and acrD [ECIAI39_2607] and tolC [ECIAI39_3532]
   MetaNetX MNXR101583

34. Myo-inositol phosphate transport via diffusion (extracellular to periplasm)
   Myo-Inositol hexakisphosphate [extracellular space] => Myo-Inositol hexakisphosphate [periplasm]
   MetaNetX MNXR101585

35. Octadecanoate transport via facilitated irreversible diffusion (extracellular to periplasm)
   Octadecanoate (n-C18:0) [extracellular space] => Octadecanoate (n-C18:0) [periplasm]
   Genes: fadL [ECIAI39_2497]
   Rhea 39807, 39808; MetaNetX MNXR99109

36. Octadecenoate (n-C18:1) transport via facilitated irreversible diffusion (extracellular to periplasm)
   Octadecenoate (n-C18:1) [extracellular space] => Octadecenoate (n-C18:1) [periplasm]
   Genes: fadL [ECIAI39_2497]
   Rhea 33658, 33655; MetaNetX MNXR99110

37. Protoheme transport irreversible out via diffusion (periplasm to extracellular)
   Protoheme [periplasm] => Protoheme [extracellular space]
   MetaNetX MNXR102625

38. Uridine transport via diffusion (extracellular to periplasm)
   Uridine [extracellular space] <=> Uridine [periplasm]
   Genes: tsx [ECIAI39_0268]
   MetaNetX MNXR105165

39. Tetradecanoate transport via facilitated irreversible diffusion (extracellular to periplasm)
   Tetradecanoate (n-C14:0) [extracellular space] => Tetradecanoate (n-C14:0) [periplasm]
   Genes: fadL [ECIAI39_2497]
   MetaNetX MNXR99092

40. Tetradecenoate transport via facilitated irreversible diffusion (extracellular to periplasm)
   Tetradecenoate (n-C14:1) [extracellular space] => Tetradecenoate (n-C14:1) [periplasm]
   Genes: fadL [ECIAI39_2497]
   MetaNetX MNXR99096

41. Tetracycline transport via TolC system
   H+ [periplasm] + Tetracycline [periplasm] => H+ [cytosol] + Tetracycline [extracellular space]
   Genes: acrA [ECIAI39_0208] and acrD [ECIAI39_2607] and tolC [ECIAI39_3532]
   MetaNetX MNXR104977

42. 4-hydroxyphenylacetate transport via diffusion (extracellular to periplasm)
   4-Hydroxyphenylacetate [extracellular space] <=> 4-Hydroxyphenylacetate [periplasm]
   Genes: phoE [ECIAI39_0410] or ompF [ECIAI39_2218] or ompN [ECIAI39_1697] or ompC [ECIAI39_2352]
   MetaNetX MNXR95054

43. Novobiocin transport via diffusion (extracellular to periplasm)
   Novobiocin [extracellular space] <=> Novobiocin [periplasm]
   Genes: none (spontaneous)
   Rhea 35178, 35176; MetaNetX MNXR102008

44. Novobiocin transport via TolC system
   H+ [periplasm] + Novobiocin [periplasm] => H+ [cytosol] + Novobiocin [extracellular space]
   Genes: acrA [ECIAI39_0208] and acrD [ECIAI39_2607] and tolC [ECIAI39_3532]
   MetaNetX MNXR102009

45. Rifampin transport via diffusion (extracellular to periplasm)
   Rifampin [extracellular space] <=> Rifampin [periplasm]
   Genes: none (spontaneous)
   Rhea 35234, 35231; MetaNetX MNXR104014

46. Rifampin transport via TolC system
   H+ [periplasm] + Rifampin [periplasm] => H+ [cytosol] + Rifampin [extracellular space]
   Genes: acrA [ECIAI39_0208] and acrD [ECIAI39_2607] and tolC [ECIAI39_3532]
   MetaNetX MNXR104015

Genes: lamB, tsx, yjhA, ompF, ompC, btuB, tonB, exbD, exbB, acrA, acrD, tolC, cusC, cusF, cusB, cusA, fadL, fecA, fiu, fhuA, fepA, phoE, ompN